Organism: Arabidopsis thaliana
Source: PlantGSEA

Genes (276):
ABCI16 ABCI7 ACD2 ACD6 ACT11 AGAL2 AIR12 AKN2 ANNAT1 ANNAT3 AOP3 APS3 ARO2 ARR6 AT1G03560 AT1G06790 AT1G08610 AT1G09390 AT1G11090 AT1G12020 AT1G15810 AT1G17990 AT1G18020 AT1G18390 AT1G18540
AT1G19690 AT1G21830 AT1G23830 AT1G25390 AT1G27540 AT1G27580 AT1G28190 AT1G28400 AT1G31500 AT1G31550 AT1G32920 AT1G34380 AT1G47740 AT1G50290 AT1G51160 AT1G54050 AT1G61260 AT1G62422 AT1G62730 AT1G64680 AT1G66130 AT1G67360 AT1G67920 AT1G67950 AT1G68070
AT1G68600 AT1G71480 AT1G72180 AT1G72790 AT1G75760 AT1G78410 AT2G05830 AT2G17280 AT2G18600 AT2G21640 AT2G25250 AT2G28605 AT2G30930 AT2G32040 AT2G34510 AT2G35840 AT2G40780 AT2G41410 AT2G44060 AT2G44120 AT2G45520 AT3G02690 AT3G02790 AT3G06410 AT3G12685
AT3G12930 AT3G13000 AT3G13845 AT3G15140 AT3G15760 AT3G15770 AT3G16780 AT3G18190 AT3G19680 AT3G29185 AT3G44620 AT3G46210 AT3G47070 AT3G48640 AT3G50550 AT3G50790 AT3G51890 AT3G52740 AT3G57000 AT3G57630 AT3G59300 AT3G60245 AT3G60810 AT4G00090 AT4G01400
AT4G02340 AT4G03140 AT4G08280 AT4G08690 AT4G10060 AT4G10480 AT4G11000 AT4G19670 AT4G22530 AT4G23620 AT4G24175 AT4G27240 AT4G27560 AT4G27570 AT4G28780 AT4G29390 AT4G29490 AT4G33670 AT4G36750 AT5G01010 AT5G01015 AT5G01210 AT5G01215 AT5G11000 AT5G14450
AT5G18310 AT5G20290 AT5G22270 AT5G25440 AT5G28630 AT5G37360 AT5G38520 AT5G39980 AT5G40660 AT5G43150 AT5G44680 AT5G49410 AT5G49945 AT5G50740 AT5G52810 AT5G53500 AT5G57250 AT5G58120 AT5G59480 AT5G59900 AT5G61570 AT5G61660 AT5G63520 AT5G67130 AT5G67150
ATKDSA2 ATO ATP3 BAM6 BEH2 BGL2 BGLU40 BPC2 BRXL4 BSM Cand1 CB5-B CBL1 CCB1 CCH CDA1 CFM3A CHLM CINV2 CML42 CPSRP54 cPT4 CXIP2 CYB-1 CYP72A11
CYP79B2 DCP2 DDI1 DOT4 EIF3G1 EIF4E EIN3 EMB1241 emb1796 EMB2729 EMB3010 ENO1 ENODL17 EXL3 EXL5 FLN1 G3Pp4 GA2OX6 GATA1 GLX1 GPT2 GSTU16 ICR1 INV-E ISA3
KAT5 LACS3 Lhca5 LHT7 LSF2 LWD2 LYM2 MAM1 MES12 MIPS1 MK MLP43 MPK11 MPK9 MRL7-L MSRB6 MSRB9 MUB4 MYB51 NAC019 NDP1 NPGR1 NTRC NUDX27 OEP16-1
OST1 OXA1L PAA1 PAD1 PBS2 PCR1 PCR2 PDF1B PDIL1-6 PDLP3 PGM PLAT1 PMT5 PnsB2 PnsB5 PPa2 PROT2 RALFL22 ROP2 RPS15 scpl42 SCY2 SD2-5 SEP2 SEX4
SGT1B SPDS3 SPL4 SULA SULTR4;2 SUVH3 TAR2 TGA7 THE1 TMK1 TPS1 TRM17 TSBtype2 TT5 TUB4 UGT74B1 UGT78D1 UGT80B1 VSP1 VSP2 WRKY53 XPL1 XTH28 XTH9 XXT5
YLS5

Down-regulated genes from meta-analysis (q<0.05) by GL3 DM 24hrs (Table S 2 PubmedID:19247443)

Gene set: MOROHASHI_META-ANALYSIS_GL3DM_24H_DN
Position-dependent cell fate determination and pattern formation are unique aspects of the development of plant structures. The establishment of single-celled leaf hairs (trichomes) from pluripotent epidermal (protodermal) cells in Arabidopsis provides a powerful system to determine the gene regulatory networks involved in cell fate determination. To obtain a holistic view of the regulatory events associated with the differentiation of Arabidopsis epidermal cells into trichomes, we combined expression and genome-wide location analyses (ChIP-chip) on the trichome developmental selectors GLABRA3 (GL3) and GLABRA1 (GL1), encoding basic helix-loop-helix (bHLH) and MYB transcription factors, respectively. Meta-analysis was used to integrate genome-wide expression results contrasting wild type and gl3 or gl1 mutants with changes in gene expression over time using inducible versions of GL3 and GL1. This resulted in the identification of a minimal set of genes associated with the differentiation of epidermal cells into trichomes. ChIP-chip experiments, complemented by the targeted examination of factors known to participate in trichome initiation or patterning, identified about 20 novel GL3/GL1 direct targets. In addition to genes involved in the control of gene expression, such as the transcription factors SCL8 and MYC1, we identified SIM (SIAMESE), encoding a cyclin-dependent kinase inhibitor, and RBR1 (RETINOBLASTOMA RELatED1), corresponding to a negative regulator of the cell cycle transcription factor E2F, as GL3/GL1 immediate targets, directly implicating these trichome regulators in the control of the endocycle. The expression of many of the identified GL3/GL1 direct targets was specific to very early stages of trichome initiation, suggesting that they participate in some of the earliest known processes associated with protodermal cell differentiation. By combining this knowledge with the analysis of genes associated with trichome formation, our results reveal the architecture of the top tiers of the hierarchical structure of the regulatory network involved in epidermal cell differentiation and trichome formation
Authors: Liming Lai and Xijin Ge
Collection: Literature
